MTRNR2L10 (Homo sapiens): relations recorded in Comparative Toxicogenomics Database

MTRNR2L10 is affected by Delta(9)-tetrahydrocannabinol [PMID 29691375]; bis(2-ethylhexyl) phthalate [PMID 28412506]; iron dichloride [PMID 35984750]; lead(0) [PMID 28903495]; methylisothiazolinone [PMID 31629900]; urethane [PMID 28818685].